Calr: innate immunity interactions
Curated in InnateDB. Organism: Mus musculus.

- Stat4 interacts with Calr (transcriptional regulation; Calr dna). chromatin immunoprecipitation array, CD4-positive helper T cell, PMID 19710469